# ptc
Organism: Drosophila melanogaster
Protein name: Protein patched

Ligands in cell-cell communication lists:
hh (Protein hedgehog): listed by FlyPhoneDB, FlyPhoneDB2; HEDGEHOG signaling pathway; high rank; annotation